Curated chemical-gene interactions, Comparative Toxicogenomics Database
Organism: Homo sapiens

The compound results in increased expression of protein:
- BAX (PMID 30935903)

The compound results in decreased expression of protein:
- BCL2 (PMID 30935903)

The compound results in increased activity of protein:
- CASP3 (PMID 30935903)

The compound results in increased cleavage of protein:
- CASP9 (PMID 30935903)

Effects on cell and tissue processes:
- the compound results in increased apoptotic process, in Skin, Cell Line, Tumor (PMID 30935903)
- the compound results in decreased cell growth, in Skin, Cell Line, Tumor (PMID 30935903)
- the compound results in increased cellular response to DNA damage stimulus, in Skin, Cell Line, Tumor (PMID 30935903)
- the compound results in increased reactive oxygen species biosynthetic process, in Skin, Cell Line, Tumor (PMID 30935903)

Compound: drimenol (MeSH C481244)
